FMR1 undergoes liquid-liquid phase separation upon mRNA-binding, leading to formation of neuronal ribonucleoprotein granules that repress mRNA translation (Human)
Organism: Homo sapiens
Type: Gene Ontology causal activity model
Gene products: CSNK2A1, EIF4EBP2, FMR1, PRMT1

Activities in causal order:
1. protein methyltransferase activity, enabled by PRMT1 [direct assay: PMID 30765518]
   input: FMR1 [PMID 30765518]
   part of: positive regulation of translation [PMID 30765518]
   directly negatively regulates (-) step 4 (FMR1 molecular condensate scaffold activity) [direct assay: PMID 30765518]
2. protein serine/threonine kinase activity, enabled by CSNK2A1 [direct assay: PMID 30765518]
   input: FMR1 [PMID 30765518]
   part of: negative regulation of translation [PMID 30765518]
   directly positively regulates (+) step 4 (FMR1 molecular condensate scaffold activity) [direct assay: PMID 30765518]
3. mRNA binding, enabled by FMR1 [direct assay: PMID 30765518]
   part of: negative regulation of translation [PMID 30765518]
   directly positively regulates (+) step 4 (FMR1 molecular condensate scaffold activity) [direct assay: PMID 30765518]
4. molecular condensate scaffold activity, enabled by FMR1 [direct assay: PMID 30765518]
   occurs in: neuronal ribonucleoprotein granule [PMID 30765518]
   part of: membraneless organelle assembly (part of negative regulation of translation) [PMID 30765518]
   directly positively regulates (+) step 5 (EIF4EBP2 translation repressor activity) [direct assay: PMID 30765518]
5. translation repressor activity, enabled by EIF4EBP2 [direct assay: PMID 30765518]
   occurs in: neuronal ribonucleoprotein granule [PMID 30765518]
   part of: negative regulation of translational initiation [PMID 30765518]